Cytohesin-2 (gene CYTH2, UniProt Q99418, HMDBP08339, locus 19q13.33); also called ARF exchange factor, ARF nucleotide-binding site opener, PH, SEC7 and coiled-coil domain-containing protein 2, Protein ARNO

Organism: Homo sapiens
General function: Involved in ARF guanyl-nucleotide exchange factor activity
Specific function: Promotes guanine-nucleotide exchange on ARF1, ARF3 and ARF6. Promotes the activation of ARF through replacement of GDP with GTP
Domains: PH (PF00169), Sec7 (PF01369)

Associated metabolites:
Guanosine triphosphate; Phosphatidylinositol 3,4,5-trisphosphate

Gene Ontology:
Component: cell part; intracellular
Function: enzyme regulator activity; arf guanyl-nucleotide exchange factor activity; small gtpase regulator activity; gtpase regulator activity; nucleoside-triphosphatase regulator activity
Process: regulation of cellular process; regulation of cell communication; regulation of signal transduction; regulation of small gtpase mediated signal transduction; regulation of biological process; regulation of ras protein signal transduction; biological regulation; regulation of arf protein signal transduction

References:
PMID 14702039, PMID 15489334, PMID 8945478, PMID 9417041, PMID 17623778, PMID 9476900, PMID 9510256, PMID 14654833